A compound

Properties:
* Formula: C40H70N7O18P3S
* Exact mass: 1061.3711
* Mol weight: 1062.0062

Reactions:
* 4,8,12-Trimethyltridecanoyl-CoA + Propanoyl-CoA <=> this compound + CoA (R05330, EC 2.3.1.176)

Classification:
* Lipids > FA  Fatty acyls > FA07 Fatty esters > FA0705 Fatty acyl CoAs

The compound described above: 3-Oxopristanoyl-CoA
KEGG compound C07297

Cross-references:
* PubChem: 9506
* ChEBI: 15371
* LIPIDMAPS: LMFA07050253
* NIKKAJI: J2.765.003A
